One subsystem of OptFlux repository model iCM925, a genome-scale metabolic model of an organism that the file does not name: 18 reactions and 13 genes.

reaction | equation | compartment | EC | gene rule | PMID
L-aspartate oxidase | asp-L + mqn8 → h + iasp + mql8 | cytoplasm | - | Cbei_0793 | -
Quinolinate synthase | dhap + iasp → 2 h2o + pi + quln | cytoplasm | 2.5.1.72 | Cbei_0792 | -
Nicotinate-nucleotide diphosphorylase (carboxylating) | 2 h + prpp + quln → co2 + nicrnt + ppi | cytoplasm | 2.4.2.19 | Cbei_0794 | -
NAPRTase (rev) | nicrnt + ppi ⇌ h + nac + prpp | cytoplasm | 2.4.2.11 | Cbei_1338 | -
Nucleotide phosphatase | nicrns + pi ⇌ h + nac + r1p | cytoplasm | 2.4.2.1 | Cbei_3125 or Cbei_4142 | -
Purine nucleoside phosphorylase | pi + rnam ⇌ h + ncam + r1p | cytoplasm | 2.4.2, 2.4.2.1 | Cbei_3125 or Cbei_4142 | -
NMN synthetase | nmn + ppi ⇌ h + ncam + prpp | cytoplasm | 2.4.2.12 | Cbei_2078 | -
Nicotinamidase | h2o + ncam → nac + nh4 | cytoplasm | 3.5.1.19 | Cbei_2128 | -
NNAT | atp + h + nicrnt ⇌ dnad + ppi | cytoplasm | - | Cbei_0513 | -
Deamino-NAD+ nucleotidohydrolase | dnad + h2o → amp + 2 h + nicrnt | cytoplasm | 3.6.1.22, 3.6.1.9 | Cbei_3282 | -
5'-nucleotidase | h2o + nicrnt → nicrns + pi | cytoplasm | 3.1.3.-, 3.1.3.5 | Cbei_1007 | -
NAD synthase (nh3) | atp + dnad + nh4 → amp + h + nad + ppi | cytoplasm | 6.3.1.5, 6.3.5.1 | Cbei_1044 | -
Nicotinate-mononucleotide adenylyltransferase | atp + dnad + gln-L + h2o → amp + glu-L + h + nad + ppi | cytoplasm | 6.3.5.1 | Cbei_1044 | -
L-aspartate oxidase | asp-L + fum → h + iasp + succ | cytoplasm | 1.5.99 | Cbei_0793 | -
NAD diphosphatase | h2o + nad → amp + 2 h + nmn | cytoplasm | 3.6.1.22, 3.6.1.9 | Cbei_3282 | -
Nicotinamide-nucleotide adenylyltransferase | atp + h + nmn ⇌ nad + ppi | cytoplasm | 2.7.7.1, 2.7.7.18 | Cbei_0513 | -
NMRPH | h2o + nmn → pi + rnam | cytoplasm | - | Cbei_1007 | -
NAD kinase | atp + nad → adp + h + nadp | cytoplasm | 2.7.1.23 | Cbei_1708 | -

Genes: Cbei_0793, Cbei_3282, Cbei_1708, Cbei_1044, Cbei_1338, Cbei_0513, Cbei_2078, Cbei_1007, Cbei_2128, Cbei_0794, Cbei_3125, Cbei_4142, Cbei_0792

Subsystem: Nicotinate and nicotinamide metabolism